4-((1-butyl-3-phenylureido)methyl)-N-hydroxybenzamide
Mus musculus, Comparative Toxicogenomics Database, MeSH C577944

4-((1-butyl-3-phenylureido)methyl)-N-hydroxybenzamide results in decreased expression of protein:
- Cd274 (PMID 26775640)

4-((1-butyl-3-phenylureido)methyl)-N-hydroxybenzamide results in decreased phosphorylation of protein:
- Stat3 (PMID 26775640)
